Curated chemical-gene interactions, Comparative Toxicogenomics Database
Organism: Rattus norvegicus

The compound results in increased expression of mRNA:
- Hsd17b7, Nfe2 (PMID 31201582)

Compound: luteolinidin (MeSH C518537)
